Pathway figure: Brassinosteroid and jasmonic acid pathways mediate the effect of high temperature on the outcrossing rate of photo-thermo-sensitive genic male-sterile rice lines
Paper: Brassinosteroid and jasmonic acid pathways mediate the effect of high temperature on the outcrossing rate of photo-thermo-sensitive genic male-sterile rice lines. Duo Lan, et al. BMC Plant Biol. 2026;26(NA). PMC12918060, F5
Possible Homo sapiens genes, matched automatically to the figure's text: SS3

Caption: Map for the KEGG pathway of brassinosteroid biosynthesis
